# Signaling by Thrombospondin precursor
Organism: Homo sapiens
Source: CellPhoneDB v5

Ligand -> receptor pairs (+ joins subunits):
THBS1 -> CD36 (ligand-receptor)
THBS2 -> CD36 (ligand-receptor)

Ligand-side genes: THBS1 (Thrombospondin-1); THBS2 (Thrombospondin-2)
Receptor genes: CD36 (Platelet glycoprotein 4)